GDP-D-glucose (cpd40002) in ModelSEED biochemistry

formula C16H23N5O16P2, charge -2; SMILES Nc1nc2c(ncn2[C@@H]2O[C@H](COP(=O)([O-])OP(=O)([O-])OC3O[C@H](CO)[C@@H](O)[C@H](O)[C@H]3O)[C@@H](O)[C@H]2O)c(=O)[nH]1; InChIKey MVMSCBBUIHUTGJ-ZQVROCHNSA-L

Synonyms: GDP-D-glucose dianion; guanosine 5'-[3-(D-glucopyranosyl) diphosphate]

ChEBI 58127

Formed in:
- GTP + H+ + Glucose-1-phosphate <=> PPi + GDP-D-glucose (rxn48641)
Consumed in:
- 3-Phosphoglycerate + GDP-D-glucose <=> GDP + H+ + 2-O-(alpha-D-Glucopyranosyl)-3-phospho-D-glycerate (rxn49998)